Fatty acid biosynthesis
Organism: Homo sapiens. WikiPathways WP357.
Classified as: fatty acid biosynthetic pathway

The production of fatty acids from acetyl-CoA and NADPH through the use of enzymes known as fatty acid synthases is referred to as fatty acid synthesis. This biological process occurs within the cytoplasm of cells. The majority of acetyl-CoA that is transformed into fatty acids originates from carbohydrates through the glycolytic pathway.

Proteins on this pathway have targeted assays available via the CPTAC Assay Portal.

Steps of the pathway (the order is not curated; it follows the arrows of the diagram):
1. Pyruvate -> Oxaloacetate (catalysed by PC)
2. Pyruvate -> [TCA cycle]
3. Oxaloacetate -> [TCA cycle]
4. [TCA cycle] -> Citrate
5. Citrate -> Acetyl-CoA (catalysed by ACLY)
6. Acetyl-CoA -> Acetyl-ACP (catalysed by FASN)
7. Acetyl-CoA -> Malonyl-CoA (catalysed by (ACACB, ACACA))
8. Acetyl-ACP -> ACSS2 (catalysed by FASN)
9. ACSS2 -> Acetoacetyl-ACP
10. Acetoacetyl-ACP -> Beta-hydroxybutyryl (catalysed by FASN)
11. Beta-hydroxybutyryl -> Crotonoyl-ACP (catalysed by FASN)
12. Crotonoyl-ACP -> Butyryl-ACP (catalysed by FASN)
13. Butyryl-ACP -> Palmitoyl-ACP (dashed line)
14. Butyryl-ACP -> Malonyl-CoA (dashed line)
15. Palmitoyl-ACP -> Palmitate (catalysed by FASN)
16. Palmitate -> 3-ketoacyl-CoA (catalysed by ACAA2)
17. 3-ketoacyl-CoA => 3-L-Hydroxyacyl-CoA (catalysed by HADHSC; Rhea 22434)
18. 3-L-Hydroxyacyl-CoA -> Trans-delta2-enoyl-CoA (catalysed by (ECHS1, ECHDC3, ECH1, ECHDC1, ECHDC2))
19. Trans-delta2-enoyl-CoA -> Acyl-CoA (n+2) (catalysed by (PECR, DECR1, MECR))
20. Acyl-CoA (n+2) -> Long-chain fatty acid (catalysed by SCD)
21. Long-chain fatty acid -> Fatty acyl CoA (catalysed by (ACSL6, ACSL3, ACSL1, ACAS2 (ACSS2), ACSL5, ACSL4))
22. Fatty acyl CoA -> [Triacylglyceride synthesis pathway] (dashed line)
23. Malonyl-CoA -> Malonyl-ACP (catalysed by FASN)
24. Malonyl-ACP -> Acetoacetyl-ACP (catalysed by FASN)

Gene products (22): ACSS2, FASN, ACSL6, ECHS1, PECR, ECHDC3, HADH, ACSL3, ACSL1, ACLY, SCD, ECH1, ACACB, ACSL5, ACACA, ECHDC1, DECR1, ECHDC2, ACAA2, ACSL4, MECR, PC

Small molecules: Acetoacetyl-ACP, Acetyl-ACP, 3-ketoacyl-CoA, Trans-delta2-enoyl-CoA, Palmitoyl-ACP, Pyruvate, Oxaloacetate, Butyryl-ACP, Palmitate, Fatty acyl CoA, Long-chain fatty acid, Citrate, Crotonoyl-ACP, Beta-hydroxybutyryl, Malonyl-ACP, 3-L-Hydroxyacyl-CoA, Malonyl-CoA, Acyl-CoA (n+2), Acetyl-CoA

Linked pathways: TCA cycle; Triacylglyceride synthesis pathway
Diagram labels: Mitochondrion; Cytosol; 6 iterations; Less than 6 iterations
Notes on components:
- 3-ketoacyl-CoA: aka 3-oxo-fatty acyl-CoA(4−)
- Crotonoyl-ACP: aka (3R)-3-Hydroxybutanoyl-[acyl-carrier protein]
- Malonyl-CoA: Used in small tissue samples as [14C] isotope tracer to improve sensiticity of FASN activity. [https://doi.org/10.1515/bchm3.1986.367.2.905]
Literature for components:
- FASN: PMID 3790257
- Malonyl-CoA: PMID 3790257
References:
- Weiss L et al. (1986) Fatty-acid biosynthesis in man, a pathway of minor importance. Purification, optimal assay conditions, and organ distribution of fatty-acid synthase. Biol Chem Hoppe Seyler. PMID 3790257